Petroleum
Mus musculus, Comparative Toxicogenomics Database, MeSH D010578

Effects on cell and tissue processes:
- Petroleum results in increased positive regulation of CD4-positive, alpha-beta T cell proliferation, in T-Lymphocytes, Helper-Inducer, Cells, Cultured (PMID 30611761)
- Petroleum results in increased positive regulation of cell death, in T-Lymphocytes, Helper-Inducer, Cells, Cultured (PMID 30611761)
